EC 1.3.1.125: acrylate reductase

Class: Oxidoreductases (EC 1.-.-.-) > Acting on the CH-CH group of donors (EC 1.3.-.-) > With NAD(+) or NADP(+) as acceptor (EC 1.3.1.-)
Reaction catalysed:
- acrylate + NADH + H(+) = propanoate + NAD(+)
Rhea reactions: acrylate + NADH + H(+) = propanoate + NAD(+) (RHEA:72699)
Comments:
- The enzyme, characterized from the marine bacterium Vibrio harveyi, enables the organism to utilize acrylate as the terminal electron acceptor for NADH regeneration under anaerobic conditions.
Cofactors recorded on its proteins: FAD (1), FMN (1)

Swiss-Prot proteins (1 in 1 organisms):
- Vibrio harveyi (Beneckea harveyi): ard (P0DW92)
